Reaction: D-Galactose + Keratan sulfate I, degradation product 30 = Keratan sulfate I, degradation product 29 + H2O
Not balanced or not checked.
Compounds:
- D-Galactose (MNXM1364488; biggM:gal), C6H12O6, charge 0, SMILES OC[C@H]1O[C@H](O)[C@H](O)[C@@H](O)[C@H]1O
- Keratan sulfate I, degradation product 30 (MNXM8798; biggM:ksi_deg30)
- Keratan sulfate I, degradation product 29 (MNXM8797; biggM:ksi_deg29)
- H2O (WATER; mnx:WATER), H2O, charge 0, SMILES [H]O[H]

The same reaction in each source database:
- BiGG: D-Galactose + Keratan sulfate I, degradation product 30 = H2O H2O + Keratan sulfate I, degradation product 29

Names: Beta-galactosidase, lysosomal

Source identifiers: BiGG GALASE11ly
MetaNetX MNXR99935
